Curated chemical-gene interactions, Comparative Toxicogenomics Database
Organism: Mus musculus

The compound results in increased expression of mRNA:
- Atf3, Atf4, Ddit3, Ddit4, Ptgs2, Trib3 (PMID 27137931)

The compound results in decreased expression of mRNA:
- Psmd7 (PMID 27137931)

Compound: NSC668394 (MeSH C570897)
